ModelSEED model template for microbial. Each reaction is followed by the functional roles that bring it into a model.

ATP + Formate + GAR => ADP + Phosphate + H+ + N-Formyl-GAR (rxn04783; conditional)
  requires: Phosphoribosylglycinamide formyltransferase 2 (EC 2.1.2.-)
ATP + H2CO3 + AIR => ADP + Phosphate + H+ + 5'-Phosphoribosyl-4-carboxy-5-aminoimidazole (rxn05229; conditional)
  requires: Phosphoribosylaminoimidazole carboxylase ATPase subunit (EC 4.1.1.21) AND Phosphoribosylaminoimidazole carboxylase catalytic subunit (EC 4.1.1.21)
S-Dihydroorotate + Ubiquinone-8 => Orotate + Ubiquinol-8 (rxn08335; conditional)
  requires: (Dihydroorotate dehydrogenase electron transfer subunit (EC 1.3.3.1) AND Dihydroorotate dehydrogenase, catalytic subunit (EC 1.3.3.1)) OR Dihydroorotate dehydrogenase (EC 1.3.3.1)
S-Dihydroorotate + Menaquinone 8 => Orotate + Menaquinol 8 (rxn08336; conditional)
  requires: (Dihydroorotate dehydrogenase electron transfer subunit (EC 1.3.3.1) AND Dihydroorotate dehydrogenase, catalytic subunit (EC 1.3.3.1)) OR Dihydroorotate dehydrogenase (EC 1.3.3.1)
H+ [outside] + Uracil [outside] <=> H+ [inside] + Uracil [inside] (rxn05197; conditional)
  requires: Cytosine/purine/uracil/thiamine/allantoin permease family protein OR Uracil permease
H+ [outside] + XAN [outside] <=> H+ [inside] + XAN [inside] (rxn05202; conditional)
  requires: Xanthine permease
H+ [outside] + Cytosine [outside] <=> H+ [inside] + Cytosine [inside] (rxn05527; conditional)
  requires: (Cytosine permease AND Purine-cytosine permease) OR Cytosine/purine/uracil/thiamine/allantoin permease family protein
H+ [outside] + Xanthosine [outside] <=> H+ [inside] + Xanthosine [inside] (rxn05680; conditional)
  requires: Xanthosine permease
H+ [outside] + Thiamin [outside] <=> H+ [inside] + Thiamin [inside] (rxn09657; conditional)
  requires: Cytosine/purine/uracil/thiamine/allantoin permease family protein

Name of this pathway: Nucleosides and Nucleotides